Reaction: 1-16:0-2-lysophosphatidylcholine (MNXM1091649) + (9Z)-octadecenoyl-CoA (MNXM1364155) = Phosphatidylcholine(16:0/18:1(9Z)) (MNXM1093721) + CoA (MNXM727276)
Not balanced or not checked.

The same reaction in each source database:
- BiGG: Coenzyme A + Phosphatidylcholine(16:0/18:1(9Z)) = Octadecenoyl-CoA (n-C18:1CoA) + 1-16:0-2-lysophosphatidylcholine

Names: 2-lysophosphatidylcholine O-acyl transferase (16:0/18:1(9Z))

Source identifiers: BiGG LPCAT_PALM_OLE_sn2_c
MetaNetX MNXR159324
